Mechanism of repression of neurogenic bHLH transcription factors by BMPs
BMP signaling in telencephalic neural cell specification and maturation. Beatriz Gámez, et al. Front Cell Neurosci. 2013;7:87. PMC3671186, FIGURE 4

Model of mechanism of repression of neurogenic bHLH transcription factors by BMPs. (A) In differentiating neurogenic precursors, bHLH transcription factors hetero-dimerizes with E proteins, which bind to E boxes and promote expression of neuronal genes. (B) Activation of the BMP signaling pathway leads to increased levels of Id and Hes proteins. Id and Hes proteins sequester E proteins away from bHLH transcription factors, which leads to transcriptionally inactive complexes and also enhance degradation of bHLH monomers. Furthermore Hes proteins can bind to N boxes sequences in neural promoters and recruit the Groucho family of transcriptional repressors.

Possible Homo sapiens genes, matched automatically to the figure's text: BMP6, HES6, BMP7, HES7, HES2, GDF7, HES1, GDF1, HES3, BMP5, BMP3, HES5, BMP1, BMP4, BMP15, HES4, BMP8B, GDF5, BMP2, BMP10, GDF6, BMP8A, GDF2, GDF3
